# Sulfotransferase 1A1 (gene SULT1A1, UniProt P50225, HMDBP00341, locus 16p12.1); also called Aryl sulfotransferase 1, HAST1/HAST2, P-PST 1, Phenol sulfotransferase 1, Phenol-sulfating phenol sulfotransferase 1, ST1A1, ST1A3, Thermostable phenol sulfotransferase, Ts-PST

Organism: Homo sapiens
Type: enzyme
EC: 2.8.2.1
Location: Cytoplasm
General function: Involved in sulfotransferase activity
Specific function: Sulfotransferase that utilizes 3'-phospho-5'-adenylyl sulfate (PAPS) as sulfonate donor to catalyze the sulfate conjugation of catecholamines, phenolic drugs and neurotransmitters. Has also estrogen sulfotransferase activity. responsible for the sulfonation and activation of minoxidil. Is Mediates the metabolic activation of carcinogenic N-hydroxyarylamines to DNA binding products and could so participate as modulating factor of cancer risk.
Domains: Sulfotransfer_1 (PF00685)

## Reactions
reaction R01242 (experimental data)

## Pathways
Acetaminophen Metabolism Pathway (SMP00640); Chemical carcinogenesis - DNA adducts (map05204); Lamivudine Metabolism Pathway (SMP00649); Sulfite oxidase deficiency (SMP00532); Sulfur metabolism (map00920); Sulfur metabolism (map00920); Tamoxifen Action Pathway (SMP00471); Tamoxifen Metabolism Pathway (SMP00606)

## Associated metabolites
Phenol; Phosphoadenosine phosphosulfate; Adenosine 3',5'-diphosphate; Phenol sulphate; Triclosan (PMID 15269185)

## Gene Ontology
Biological process: amine metabolic process; xenobiotic metabolic process; catecholamine metabolic process; 3'-phosphoadenosine 5'-phosphosulfate metabolic process; estrogen metabolic process; flavonoid metabolic process; sulfation
Cellular component: cytosol
Function: catalytic activity; transferase activity; sulfotransferase activity; transferase activity, transferring sulfur-containing groups
Molecular function: aryl sulfotransferase activity; flavonol 3-sulfotransferase activity; steroid sulfotransferase activity

## References
PMID 15489334, PMID 8484775, PMID 8363592, PMID 7864863, PMID 8423770, PMID 7695643, PMID 7581483, PMID 8033246, PMID 8924211, PMID 8912648, PMID 9855620, PMID 8288252, PMID 8093002, PMID 8033270, PMID 9345314, PMID 10762004, PMID 12471039